# CAMK

Organism: Homo sapiens
Source: iPTMnet

Substrates (phosphorylation sites) (1):
- KRT18 (keratin 18): S53 (UniProt); PMID 15368451
